Signed pathway graph from Reactome. Organism: Homo sapiens.

Acetyl-CoA activates or gives rise to (+) HMG-CoA; Acetoacetyl-CoA; CoA
HMGCS2 activates or gives rise to (+) HMG-CoA
acetyl-CoA acetyltransferase tetramer activates or gives rise to (+) CoA
hydroxymethylglutaryl-CoA lyase homodimer activates or gives rise to (+) Acetoacetyl-CoA
HMG-CoA activates or gives rise to (+) Acetoacetate; Acetoacetyl-CoA
Acetoacetyl-CoA activates or gives rise to (+) HMG-CoA

Genes (1): HMGCS2

Pathway: Formation of Acetoacetic Acid